Pathway: CMP-3-deoxy-D-manno-octulosonate biosynthesis
Organism: Rickettsia massiliae (strain Mtu5)

Class: Nucleotide-sugar biosynthesis

Sub-pathway: CMP-3-deoxy-D-manno-octulosonate from 3-deoxy-D-manno-octulosonate and CTP
Step 1 of 1: 3-deoxy-manno-octulosonate cytidylyltransferase, gene kdsB (RMA_0542), UniProt A8F1E9, EC 2.7.7.38
  3-deoxy-alpha-D-manno-oct-2-ulosonate + CTP = CMP-3-deoxy-beta-D-manno-octulosonate + diphosphate [RHEA:23448]
  Location: Cytoplasm
  Function: Activates KDO (a required 8-carbon sugar) for incorporation into bacterial lipopolysaccharide in Gram-negative bacteria.
  Evidence for the pathway: by sequence model
